Text mining of the figure suggests these Homo sapiens genes: OPTN, BNIP3, FUNDC1, PINK1

Caption: PINK1/Parkin-mediated and receptor-mediated mitophagy pathways and their role in aging and cellular senescence. During mitophagy and aging in healthy mitochondria, PINK1 can be constitutively abolished upon entry into the proteasome endosome. When mitochondria undergo oxidative stress, PINK1 import is inhibited, and PINK1 accumulates on the outer membrane. As soon as it docks on the external membrane, PINK1 recruits and activates Parkin by phosphorylating S65 via ubiquitin and the ubiquitin-like structural domain of Parkin. Mitochondrial substrates on the OMM are then ubiquitinated via the Parkin pathway, thereby recruiting LC3 bound to the phagosome via autophagy adapters (e.g., p62, OPTN, and NDP52). The phagosome swells and engulfs the mitochondria, forming an autophagosome that is disassembled by fusion with the lysosome. Receptor-mediated mitophagy: The mitogenic receptors NIX, FUNDC1 and BNIP3 are vigorously activated during the course of reticulocyte maturation. This leads to elevated levels of receptors on OMMs, which can bind to LC3 bound to phagosomes via the LIR. After being phagocytized by autophagosomes and merging with lysosomes, mitochondria are damaged by lysosomal hydrolases. Sustained accumulation of misfolded proteins and aggregates, however, may overactivate or even shut down mitophagy at advanced ages. In addition, insufficient mitophagy also induces mitochondrial dysfunction and cellular senescence. PINK1, Phosphatase and tensin homolog-induced putative kinase 1; Own mother machine, mitochondrial outer membrane; LC3, String light 3; OPTN, optic protein; NDP52, nuclear spiking protein 52 kDa; BNIP3, Bcl-2 interacting protein 3; FUNDC1, FUN14 structural domain-containing1
Paper: Mitochondrial homeostasis in bone aging: Unraveling dysfunctional pathways and developing precision therapies. Yu Zhang, et al. Fundam Res. 2026 May;6(3). PMC13247487, F5
Pathway figure: PINK1/Parkin-mediated and receptor-mediated mitophagy pathways and their role in aging and cellular senescence
